Multi-level complexity underlying the host-pathogen interaction in bacterial lung infection
Multiplicity of Mathematical Modeling Strategies to Search for Molecular and Cellular Insights into Bacteria Lung Infection. Martina Cantone, et al. Front Physiol. 2017;8:645. PMC5582318, F1

The multi-level complexity underlying the host-pathogen interaction in bacterial lung infection. Top: At the tissue level the infection involves the movement in the tissue compartment of multiple cell types, including bacteria, epithelial cells and immune cells like macrophages and neutrophils. During their movement, these cells interact with each other via physical contact (e.g., bacteria recognized by macrophages via TLR receptors) or through gradients of chemical signal secreted into the extracellular medium (chemokines from immune and epithelial cells, or virulence factors from bacteria). These events happen sequentially: for example, upon bacteria detection, epithelial cells secrete chemokines like IL-8 and CXCL5, and they guide neutrophils to the site of infection that can remove clear pathogens (see the plot). Centre: Cell-to-cell communications rely both on physical contact and the secretion of chemokines. Chemokines trigger the activation of distinctive, complex regulatory intracellular networks that can alter cell phenotypes or promote the secretion of more cytokines. For example, upon bacteria-mediated activation epithelial cells can secrete MCP-1, a chemokine that attracts macrophages. In turn, activated macrophages can secrete IL-1β, which activates epithelial cells. Bottom: At the intracellular level, the activation of epithelial or immune cells is governed by the NFκB pathway. NFκB is the key transcription factor mediating the inflammatory response at the intracellular level and controlling the production of cytokines in cells. One of the motivations to make use of mathematical modeling in the context of bacteria lung infection is that, both the cell-to-cell and intracellular levels contain feedback loops (see the examples). These loops are known to induce non-linear, counterintuitive dynamics, which requires quantitative data and mathematical modeling to be analyzed.

Automatic matches of the figure's words to Mus musculus gene names (unchecked): Il1, mc, Mir155
